Rizatriptan Drug Metabolism Action Pathway (SMP0143384, PW145052)

Organism: Homo sapiens
Category: Metabolite Pathway / Drug Action

Compounds and other labels in the diagram:
Rizatriptan